Nicergoline tartrate
KEGG drug D08271
Also called: Sermion (TN)

[Properties]
* Formula: C24H26BrN3O3. (C4H6O6)x

[Efficacy]
* Nootropic, Vasodilator, alpha1-Adrenergic receptor antagonist

[Targets]
* ADRA1

[Pathways of the targets]
* Neuroactive ligand-receptor interaction (hsa04080)
* Vascular smooth muscle contraction (hsa04270)

[Interactions]
* Drug interaction

[Class]
* Cardiovascular agent
* DG01466  Adrenergic receptor antagonist
* DG01465  alpha-Adrenergic receptor antagonist
* DG01457  alpha1-Adrenergic receptor antagonist
* Neuropsychiatric agent
* DG01964  Ergot alkaloid
* DG01963  Vasodilator, ergot alkaloid

[Classification]
* Anatomical Therapeutic Chemical (ATC) classification > C CARDIOVASCULAR SYSTEM > C04 PERIPHERAL VASODILATORS > C04A PERIPHERAL VASODILATORS > C04AE Ergot alkaloids > C04AE02 Nicergoline
* Target-based classification of drugs > G Protein-coupled receptors > Rhodopsin family > Adrenaline > ADRA1

[Comment]
* ATC code: C04AE02
* Chemical structure group: DG00283
* Product (DG00283): D01290<JP>

[Cross-references]
* CAS: 32222-75-6
* PubChem: 96024958
* LigandBox: D08271
* NIKKAJI: J280.842K
